Pathway: L-rhamnose metabolism
Organism: Escherichia coli O6:K15:H31 (strain 536 / UPEC)

Class: Carbohydrate metabolism

Member: L-rhamnose mutarotase, gene rhaM (ECP_4111), UniProt Q0TAG2, EC 5.1.3.32
  alpha-L-rhamnose = beta-L-rhamnose [RHEA:25584]
  Location: Cytoplasm
  Evidence for the pathway: by sequence model
